Candidate Homo sapiens genes, from OCR of the figure and alias matching: CYP2D6, CYP3A4, CYP3A5, ABCB1, UGT1A1

Caption: Metabolic pathway of risperidone. This figure is adapted from Biswas et al., (Biswas et al., 2022b)
Paper: Pharmacogenomics and non-genetic factors affecting drug response in autism spectrum disorder in Thai and other populations: current evidence and future implications. Mohitosh Biswas, et al. Front Pharmacol. 2023;14(NA). PMC10875059, F1
Pathway figure: Metabolic pathway of risperidone
